lipopolysaccharide, E coli O55-B5
Gallus gallus, Comparative Toxicogenomics Database, MeSH C482199

Lipopolysaccharide, E coli O55-B5 results in decreased expression of protein:
- FTH1, GPX4, KEAP1, SLC7A11 (PMID 36244460)

Lipopolysaccharide, E coli O55-B5 results in decreased expression of mRNA:
- FTH1, GPX4, SLC7A11 (PMID 36244460)

Lipopolysaccharide, E coli O55-B5 results in increased expression of mRNA:
- GCLC, HMOX1, PTGS2 (PMID 36244460)

Lipopolysaccharide, E coli O55-B5 results in increased expression of protein:
- NFE2L2, NQO1, PTGS2 (PMID 36244460)

Lipopolysaccharide, E coli O55-B5 results in decreased activity of protein:
- CAT (PMID 36244460)

Interactions in context:
- asiatic acid inhibits the reaction [lipopolysaccharide, E coli O55-B5 results in decreased activity of CAT protein] (PMID 36244460)
- asiatic acid inhibits the reaction [lipopolysaccharide, E coli O55-B5 results in decreased expression of FTH1 mRNA] (PMID 36244460)
- asiatic acid inhibits the reaction [lipopolysaccharide, E coli O55-B5 results in decreased expression of FTH1 protein] (PMID 36244460)
- asiatic acid promotes the reaction [lipopolysaccharide, E coli O55-B5 results in increased expression of GCLC mRNA] (PMID 36244460)
- asiatic acid inhibits the reaction [lipopolysaccharide, E coli O55-B5 results in decreased expression of GPX4 mRNA] (PMID 36244460)
- asiatic acid inhibits the reaction [lipopolysaccharide, E coli O55-B5 results in decreased expression of GPX4 protein] (PMID 36244460)
- [asiatic acid co-treated with lipopolysaccharide, E coli O55-B5] results in increased expression of HMOX1 protein (PMID 36244460)
- asiatic acid promotes the reaction [lipopolysaccharide, E coli O55-B5 results in increased expression of HMOX1 mRNA] (PMID 36244460)
- [asiatic acid co-treated with lipopolysaccharide, E coli O55-B5] results in decreased expression of KEAP1 mRNA (PMID 36244460)
- asiatic acid promotes the reaction [lipopolysaccharide, E coli O55-B5 results in decreased expression of KEAP1 protein] (PMID 36244460)
- [asiatic acid co-treated with lipopolysaccharide, E coli O55-B5] results in increased expression of NFE2L2 mRNA (PMID 36244460)
- asiatic acid promotes the reaction [lipopolysaccharide, E coli O55-B5 results in increased expression of NFE2L2 protein] (PMID 36244460)
- [asiatic acid co-treated with lipopolysaccharide, E coli O55-B5] results in increased expression of NQO1 mRNA (PMID 36244460)
- asiatic acid promotes the reaction [lipopolysaccharide, E coli O55-B5 results in increased expression of NQO1 protein] (PMID 36244460)
- asiatic acid inhibits the reaction [lipopolysaccharide, E coli O55-B5 results in increased expression of PTGS2 mRNA] (PMID 36244460)
- asiatic acid inhibits the reaction [lipopolysaccharide, E coli O55-B5 results in increased expression of PTGS2 protein] (PMID 36244460)
- asiatic acid inhibits the reaction [lipopolysaccharide, E coli O55-B5 results in decreased expression of SLC7A11 mRNA] (PMID 36244460)
- asiatic acid inhibits the reaction [lipopolysaccharide, E coli O55-B5 results in decreased expression of SLC7A11 protein] (PMID 36244460)

Effects on cell and tissue processes:
- asiatic acid inhibits the reaction [[lipopolysaccharide, E coli O55-B5 affects cellular iron ion homeostasis] which results in increased abundance of Iron], in Kidney, Intracellular Space (PMID 36244460)
- lipopolysaccharide, E coli O55-B5 affects cellular iron ion homeostasis, in Kidney, Intracellular Space (PMID 36244460)
- [lipopolysaccharide, E coli O55-B5 affects cellular iron ion homeostasis] which results in increased abundance of Iron, in Kidney, Intracellular Space (PMID 36244460)
- asiatic acid inhibits the reaction [[lipopolysaccharide, E coli O55-B5 results in increased detection of oxidative stress] which results in increased abundance of Malondialdehyde], in Kidney (PMID 36244460)
- lipopolysaccharide, E coli O55-B5 results in increased detection of oxidative stress, in Kidney (PMID 36244460)
- [lipopolysaccharide, E coli O55-B5 results in increased detection of oxidative stress] which results in increased abundance of Malondialdehyde, in Kidney (PMID 36244460)
- asiatic acid inhibits the reaction [lipopolysaccharide, E coli O55-B5 results in decreased glutathione peroxidase activity], in Kidney (PMID 36244460)
- lipopolysaccharide, E coli O55-B5 results in decreased glutathione peroxidase activity, in Kidney (PMID 36244460)
- asiatic acid inhibits the reaction [lipopolysaccharide, E coli O55-B5 results in increased leukocyte migration involved in inflammatory response], in Kidney (PMID 36244460)
- lipopolysaccharide, E coli O55-B5 results in increased leukocyte migration involved in inflammatory response, in Kidney (PMID 36244460)
- asiatic acid inhibits the reaction [lipopolysaccharide, E coli O55-B5 results in decreased superoxide dismutase activity], in Kidney (PMID 36244460)
- lipopolysaccharide, E coli O55-B5 results in decreased superoxide dismutase activity, in Kidney (PMID 36244460)
